# deubiquitinating protein VCIP135
KEGG ortholog K11861
Symbol: VCPIP1, VCIP135
EC: 3.4.19.12

## Functional classification
KEGG Orthology (KO) > Brite Hierarchies > Protein families: metabolism > Peptidases and inhibitors
KEGG Orthology (KO) > Brite Hierarchies > Protein families: genetic information processing > Ubiquitin system
Enzymes > 3. Hydrolases > 3.4  Acting on peptide bonds (peptidases) > 3.4.19  Omega peptidases > 3.4.19.12  ubiquitinyl hydrolase 1
Peptidases and inhibitors > Cysteine peptidases > Family C64
Ubiquitin system > Deubiquitinating enzyme (DUB) > Ubiquitin-specific proteases (UBPs) > OTU

## Genes in model organisms
Homo sapiens (human): VCPIP1
Mus musculus (house mouse): Vcpip1
Rattus norvegicus (rat): Vcpip1
Danio rerio (zebrafish): vcpip1

## Cross-references
GO: 0004843

## References
Wang Y et al. VCIP135 acts as a deubiquitinating enzyme during p97-p47-mediated reassembly of mitotic Golgi fragments. J Cell Biol 164:973-8 (2004) doi:10.1083/jcb.200401010
